References for The Artificial Fluorine-based Macrocyclic Channel (FMC) Family (TC 1.D.201)

Itoh, Y., S. Chen, R. Hirahara, T. Konda, T. Aoki, T. Ueda, I. Shimada, J.J. Cannon, C. Shao, J. Shiomi, K.V. Tabata, H. Noji, K. Sato, and T. Aida. (2022). Ultrafast water permeation through nanochannels with a densely fluorous interior surface. Science 376: 738-743.